SCNN1G (Homo sapiens): relations recorded in Comparative Toxicogenomics Database
This database curates links between chemicals and genes. Its gene-to-gene pairs are inferred by rule, often only because both genes are linked to the same chemical, so the cited papers may not show a direct effect.

SCNN1G has its expression controlled by NOG [PMID 27188386]; NR3C1 [PMID 27522653]; PIK3CA [PMID 20453058]; TGFB1 [PMID 30165855].
SCNN1G is affected by 17beta-estradiol [PMID 30165855, 31614463]; 3,3',5,5'-tetrabromobisphenol A [PMID 33476716]; 4,4'-sulfonyldiphenol [PMID 33476716]; 8-(4-chlorophenylthio)-cGMP [PMID 19359370]; Arsenic [PMID 25304211]; CGP 52608 [PMID 28238834]; N(alpha)-methyl-L-tryptophan [PMID 31054353]; acetylleucyl-leucyl-norleucinal [PMID 15564131]; actinomycin D [PMID 10942727]; aflatoxin B1 [PMID 30157460]; aldosterone [PMID 18665318]; all-trans-retinoic acid [PMID 23830798]; amiloride [PMID 18398334, 18665318, 19359370]; benzo[a]pyrene [PMID 27901495]; bisphenol A [PMID 26283537, 27522653, 31601247]; bisphenol F [PMID 33476716]; cisplatin [PMID 27392435]; cortisol [PMID 17715387]; dexamethasone [PMID 10942727, 12682491, 27522653]; dioxygen [PMID 24236059]; dorsomorphin [PMID 27188386]; doxorubicin [PMID 15564131]; entinostat [PMID 26272509, 27188386]; fulvestrant [PMID 27522653]; nickel atom [PMID 25583101].
SCNN1G is affected by panobinostat [PMID 26272509, 27188386]; sodium arsenite [PMID 34032870]; valproic acid [PMID 24383497, 29154799]; zoledronic acid [PMID 24714768].
SCNN1G is in a complex with RORA; SCNN1A [PMID 7499195, 12136275, 14681455, 15821171, 16423824, 21775436 and 1 more]; SCNN1B [PMID 7499195, 12136275, 14681455, 15821171, 16423824, 21775436 and 1 more]; SCNN1D [PMID 12136275, 14681455, 15821171, 16423824, 21775436, 24043776].